Air Pollutants (part 67 of 72)
Homo sapiens, Comparative Toxicogenomics Database, MeSH D000393

- [Air Pollutants results in increased abundance of [Acrolein co-treated with methacrylaldehyde co-treated with alpha-pinene co-treated with Ozone]] which results in increased oxidation of XPNPEP1 mRNA (PMID 32699268)
- [Air Pollutants results in increased abundance of Ozone] which affects the expression of XPNPEP1 mRNA (PMID 35430440)
- [Air Pollutants results in increased abundance of Ozone] which affects the expression of XPNPEP3 mRNA (PMID 35430440)
- [Air Pollutants results in increased abundance of [Acrolein co-treated with methacrylaldehyde co-treated with alpha-pinene co-treated with Ozone]] which results in increased oxidation of XPO1 mRNA (PMID 32699268)
- [Air Pollutants results in increased abundance of Particulate Matter] which results in decreased expression of XPO1 mRNA (PMID 37586242)
- [[Coal results in increased abundance of Smoke] which results in increased abundance of Air Pollutants] which results in decreased expression of XPO1 mRNA (PMID 26468118)
- [Air Pollutants results in increased abundance of [Acrolein co-treated with methacrylaldehyde co-treated with alpha-pinene co-treated with Ozone]] which results in increased oxidation of XPO4 mRNA (PMID 32699268)
- [Air Pollutants results in increased abundance of [Acrolein co-treated with methacrylaldehyde co-treated with alpha-pinene co-treated with Ozone]] which results in increased expression of XPO5 mRNA (PMID 32699268)
- [Air Pollutants results in increased abundance of Ozone] which affects the expression of XPO5 mRNA (PMID 35430440)
- XPO5 gene SNP affects the susceptibility to Air Pollutants (PMID 26724585)
- [Air Pollutants results in increased abundance of [Acrolein co-treated with methacrylaldehyde co-treated with alpha-pinene co-treated with Ozone]] which results in increased oxidation of XPO6 mRNA (PMID 32699268)
- [Air Pollutants results in increased abundance of Ozone] which affects the expression of XPO6 mRNA (PMID 35430440)
- [Air Pollutants results in increased abundance of [Acrolein co-treated with methacrylaldehyde co-treated with alpha-pinene co-treated with Ozone]] which results in increased oxidation of XPO7 mRNA (PMID 32699268)
- [Air Pollutants results in increased abundance of Particulate Matter analog] which results in increased expression of XPOT mRNA (PMID 38156290)
- [Air Pollutants results in increased abundance of Particulate Matter] which results in decreased expression of XPOT mRNA (PMID 37586242)
- [Air Pollutants results in increased abundance of Particulate Matter] which results in increased expression of XPOT mRNA (PMID 38156290)
- [Air Pollutants results in increased abundance of [Acrolein co-treated with methacrylaldehyde co-treated with alpha-pinene co-treated with Ozone]] which results in increased oxidation of XRCC2 mRNA (PMID 32699268)
- [Air Pollutants results in increased abundance of Particulate Matter] which results in increased expression of XRCC2 mRNA (PMID 37586242)
- [Air Pollutants results in increased abundance of Particulate Matter] which results in increased expression of XRCC3 mRNA (PMID 37586242)
- [Air Pollutants results in increased abundance of Ozone] which affects the expression of XRCC5 mRNA (PMID 35430440)
- [Air Pollutants results in increased abundance of [Acrolein co-treated with methacrylaldehyde co-treated with alpha-pinene co-treated with Ozone]] which results in increased oxidation of XRCC6 mRNA (PMID 32699268)
- [Air Pollutants results in increased abundance of Ozone] which affects the expression of XRCC6 mRNA (PMID 35430440)
- [Smoke results in increased abundance of Air Pollutants] which results in decreased expression of YAE1 mRNA (PMID 38245732)
- [Air Pollutants results in increased abundance of [Acrolein co-treated with methacrylaldehyde co-treated with alpha-pinene co-treated with Ozone]] which results in decreased expression of YAF2 mRNA (PMID 32699268)
- [[Coal results in increased abundance of Smoke] which results in increased abundance of Air Pollutants] which results in decreased expression of YAF2 mRNA (PMID 26468118)
- [Air Pollutants results in increased abundance of [Acrolein co-treated with methacrylaldehyde co-treated with alpha-pinene co-treated with Ozone]] which results in decreased expression of and results in increased oxidation of YAP1 mRNA (PMID 32699268)
- [Air Pollutants results in increased abundance of Nitrogen Oxides] which affects the methylation of YAP1 gene (PMID 34941772)
- [Air Pollutants results in increased abundance of Particulate Matter analog] which results in increased expression of YARS1 mRNA (PMID 38156290)
- [Air Pollutants results in increased abundance of Particulate Matter] which results in increased expression of YARS1 mRNA (PMID 38156290)
- [Air Pollutants results in increased abundance of Particulate Matter] which results in decreased expression of YARS2 mRNA (PMID 37586242)
- [Air Pollutants results in increased abundance of Particulate Matter] which results in increased expression of YBX1 mRNA (PMID 38200189)
- [Air Pollutants results in increased abundance of [Acrolein co-treated with methacrylaldehyde co-treated with alpha-pinene co-treated with Ozone]] which results in decreased expression of YBX3 mRNA (PMID 32699268)
- [Air Pollutants results in increased abundance of Particulate Matter] which results in increased expression of YBX3 mRNA (PMID 38200189)
- [Air Pollutants results in increased abundance of Particulate Matter] which results in increased expression of YBX3P1 mRNA (PMID 38200189)
- [Air Pollutants results in increased abundance of Particulate Matter] which results in decreased expression of YEATS4 mRNA (PMID 37586242)
- [Air Pollutants results in increased abundance of [Acrolein co-treated with methacrylaldehyde co-treated with alpha-pinene co-treated with Ozone]] which results in increased oxidation of YES1 mRNA (PMID 32699268)
- [Air Pollutants results in increased abundance of Particulate Matter] which results in decreased expression of YIF1A mRNA (PMID 37586242)
- [Air Pollutants results in increased abundance of [Acrolein co-treated with methacrylaldehyde co-treated with alpha-pinene co-treated with Ozone]] which results in increased oxidation of YIF1B mRNA (PMID 32699268)
- [Air Pollutants results in increased abundance of Particulate Matter analog] which results in decreased expression of YIF1B mRNA (PMID 38156290)
- [[Coal results in increased abundance of Smoke] which results in increased abundance of Air Pollutants] which results in increased expression of YIF1B mRNA (PMID 26468118)
- [Air Pollutants results in increased abundance of Ozone] which affects the expression of YIPF1 mRNA (PMID 35430440)
- [Air Pollutants results in increased abundance of Ozone] which affects the expression of YIPF4 mRNA (PMID 35430440)
- [Air Pollutants results in increased abundance of Ozone] which affects the expression of YIPF5 mRNA (PMID 35430440)
- [Air Pollutants results in increased abundance of Particulate Matter] which results in decreased expression of YIPF5 mRNA (PMID 37586242)
- [Air Pollutants results in increased abundance of Particulate Matter] which results in increased expression of YJEFN3 mRNA (PMID 38156290)
- [Air Pollutants results in increased abundance of Particulate Matter] which results in increased expression of YOD1 mRNA (PMID 38200189)
- [Air Pollutants results in increased abundance of Particulate Matter] which results in decreased expression of YPEL1 mRNA (PMID 38156290)
- [Smoke results in increased abundance of Air Pollutants] which results in decreased expression of YPEL2 mRNA (PMID 38245732)
- [Air Pollutants results in increased abundance of Ozone] which affects the expression of YPEL3 mRNA (PMID 35430440)
- [Air Pollutants results in increased abundance of Particulate Matter] which results in increased expression of YPEL3 mRNA (PMID 37586242)
- [Air Pollutants results in increased abundance of [Acrolein co-treated with methacrylaldehyde co-treated with alpha-pinene co-treated with Ozone]] which results in increased expression of YPEL5 mRNA (PMID 32699268)
- [Air Pollutants results in increased abundance of Ozone] which affects the expression of YPEL5 mRNA (PMID 35430440)
- [Air Pollutants results in increased abundance of Particulate Matter analog] which results in increased expression of YRDC mRNA (PMID 38156290)
- [Air Pollutants results in increased abundance of Particulate Matter] which results in decreased expression of YRDC mRNA (PMID 37586242)
- [Air Pollutants results in increased abundance of Particulate Matter] which results in increased expression of YRDC mRNA (PMID 38156290)
- [Air Pollutants results in increased abundance of [Acrolein co-treated with methacrylaldehyde co-treated with alpha-pinene co-treated with Ozone]] which results in increased expression of YTHDC1 mRNA (PMID 32699268)
- [Air Pollutants results in increased abundance of Ozone] which affects the expression of YTHDF2 mRNA (PMID 35430440)
- [Air Pollutants results in increased abundance of Particulate Matter] which results in decreased expression of YTHDF2 mRNA (PMID 37586242)
- [Air Pollutants results in increased abundance of Particulate Matter] which results in decreased expression of YTHDF3 mRNA (PMID 37586242)
- [Air Pollutants results in increased abundance of Particulate Matter] which results in decreased expression of YWHAB mRNA (PMID 37586242)
- [Air Pollutants results in increased abundance of Particulate Matter] which results in increased expression of YWHAE mRNA (PMID 37586242)
- [Air Pollutants results in increased abundance of Particulate Matter] which results in decreased expression of YWHAG mRNA (PMID 37586242)
- [Smoke results in increased abundance of Air Pollutants] which results in decreased expression of YWHAG mRNA (PMID 38245732)
- [Smoke results in increased abundance of Air Pollutants] which results in increased expression of YWHAH mRNA (PMID 38245732)
- [Air Pollutants results in increased abundance of Ozone] which affects the expression of YWHAQ mRNA (PMID 35430440)
- [Air Pollutants results in increased abundance of Particulate Matter] which results in decreased expression of YWHAQ mRNA (PMID 37586242)
- [Air Pollutants results in increased abundance of [Acrolein co-treated with methacrylaldehyde co-treated with alpha-pinene co-treated with Ozone]] which results in increased oxidation of YWHAZ mRNA (PMID 32699268)
- [Air Pollutants results in increased abundance of [Acrolein co-treated with methacrylaldehyde co-treated with alpha-pinene co-treated with Ozone]] which results in increased oxidation of YY1 mRNA (PMID 32699268)
- [Air Pollutants results in increased abundance of [Acrolein co-treated with methacrylaldehyde co-treated with alpha-pinene co-treated with Ozone]] which results in decreased expression of YY1AP1 mRNA (PMID 32699268)
- [Air Pollutants results in increased abundance of Particulate Matter] which results in increased expression of ZAP70 mRNA (PMID 37586242)
- [Smoke results in increased abundance of Air Pollutants] which results in increased expression of ZBBX mRNA (PMID 38245732)
- [Air Pollutants results in increased abundance of [Acrolein co-treated with methacrylaldehyde co-treated with alpha-pinene co-treated with Ozone]] which results in decreased expression of and results in increased oxidation of ZBED1 mRNA (PMID 32699268)
- [Air Pollutants results in increased abundance of Ozone] which affects the expression of ZBED1 mRNA (PMID 35430440)
- [Air Pollutants results in increased abundance of Particulate Matter analog] which results in increased expression of ZBED3-AS1 mRNA (PMID 38156290)
- [Air Pollutants results in increased abundance of Particulate Matter] which results in increased expression of ZBED3-AS1 mRNA (PMID 38156290)
- [Air Pollutants results in increased abundance of Ozone] which affects the expression of ZBED5 mRNA (PMID 35430440)
- [Smoke results in increased abundance of Air Pollutants] which results in increased expression of ZBED5-AS1 mRNA (PMID 38245732)
- [Air Pollutants results in increased abundance of [Acrolein co-treated with methacrylaldehyde co-treated with alpha-pinene co-treated with Ozone]] which results in decreased expression of ZBED6 mRNA (PMID 32699268)
- [Air Pollutants results in increased abundance of Ozone] which affects the expression of ZBED6 mRNA (PMID 35430440)
- [Air Pollutants results in increased abundance of Particulate Matter] which results in increased expression of ZBP1 mRNA (PMID 37586242)
- [[Coal results in increased abundance of Smoke] which results in increased abundance of Air Pollutants] which results in decreased expression of ZBTB1 mRNA (PMID 26468118)
- [Air Pollutants results in increased abundance of Particulate Matter] which results in increased expression of ZBTB11 mRNA (PMID 34015297)
- [Air Pollutants results in increased abundance of Particulate Matter analog] which results in decreased expression of ZBTB16 mRNA (PMID 38156290)
- [Air Pollutants results in increased abundance of Particulate Matter] which results in decreased expression of ZBTB16 mRNA (PMID 38156290)
- [Air Pollutants results in increased abundance of Particulate Matter] which results in increased expression of ZBTB16 mRNA (PMID 37586242)
- [Air Pollutants results in increased abundance of Ozone] which affects the expression of ZBTB17 mRNA (PMID 35430440)
- [Air Pollutants results in increased abundance of Ozone] which affects the expression of ZBTB18 mRNA (PMID 35430440)
- [Air Pollutants results in increased abundance of Particulate Matter] which results in decreased expression of ZBTB2 mRNA (PMID 37586242)
- [Air Pollutants results in increased abundance of Ozone] which affects the expression of ZBTB20 mRNA (PMID 35430440)
- [Air Pollutants results in increased abundance of Particulate Matter] which results in decreased expression of ZBTB21 mRNA (PMID 37586242)
- [Air Pollutants results in increased abundance of Particulate Matter] which results in increased expression of ZBTB21 mRNA (PMID 38156290)
- [Air Pollutants results in increased abundance of [Acrolein co-treated with methacrylaldehyde co-treated with alpha-pinene co-treated with Ozone]] which results in increased oxidation of ZBTB22 mRNA (PMID 32699268)
- [Air Pollutants results in increased abundance of Particulate Matter] which affects the methylation of ZBTB22 gene (PMID 35835166)
- [Air Pollutants results in increased abundance of Ozone] which affects the expression of ZBTB26 mRNA (PMID 35430440)
- [Air Pollutants results in increased abundance of Particulate Matter] which results in increased expression of ZBTB32 mRNA (PMID 37586242)
- [Air Pollutants results in increased abundance of Particulate Matter] which results in decreased expression of ZBTB34 mRNA (PMID 37586242)
- [Air Pollutants results in increased abundance of Ozone] which affects the expression of ZBTB39 mRNA (PMID 35430440)
- [Air Pollutants results in increased abundance of [Acrolein co-treated with methacrylaldehyde co-treated with alpha-pinene co-treated with Ozone]] which results in decreased expression of ZBTB40 mRNA (PMID 32699268)
- [Air Pollutants results in increased abundance of [Acrolein co-treated with methacrylaldehyde co-treated with alpha-pinene co-treated with Ozone]] which results in decreased expression of ZBTB41 mRNA (PMID 32699268)
- [Air Pollutants results in increased abundance of Particulate Matter] which results in decreased expression of ZBTB41 mRNA (PMID 37586242)
- [Air Pollutants results in increased abundance of [Acrolein co-treated with methacrylaldehyde co-treated with alpha-pinene co-treated with Ozone]] which results in decreased expression of and results in increased oxidation of ZBTB43 mRNA (PMID 32699268)
- [Air Pollutants results in increased abundance of Particulate Matter] which results in increased expression of ZBTB46-AS1 mRNA (PMID 37586242)
- [Air Pollutants results in increased abundance of Ozone] which affects the expression of ZBTB48 mRNA (PMID 35430440)
- [Air Pollutants results in increased abundance of Ozone] which affects the expression of ZBTB5 mRNA (PMID 35430440)
- [Air Pollutants results in increased abundance of Ozone] which affects the expression of ZBTB6 mRNA (PMID 35430440)
- [Air Pollutants results in increased abundance of Particulate Matter] which results in decreased expression of ZBTB6 mRNA (PMID 37586242)
- [Air Pollutants results in increased abundance of Ozone] which affects the expression of ZBTB7A mRNA (PMID 35430440)
- [Air Pollutants results in increased abundance of Ozone] which affects the expression of ZBTB7B mRNA (PMID 35430440)
- [Air Pollutants results in increased abundance of Particulate Matter] which results in decreased expression of ZBTB7B mRNA (PMID 38156290)
- [Air Pollutants results in increased abundance of Particulate Matter] which results in decreased expression of ZBTB8A mRNA (PMID 37586242)
- [Smoke results in increased abundance of Air Pollutants] which results in increased expression of ZC2HC1A mRNA (PMID 38245732)
- [Air Pollutants results in increased abundance of Particulate Matter] which results in increased expression of ZC2HC1C mRNA (PMID 38156290)
- [Air Pollutants results in increased abundance of [Acrolein co-treated with methacrylaldehyde co-treated with alpha-pinene co-treated with Ozone]] which results in decreased expression of ZC3H11A mRNA (PMID 32699268)
- [Air Pollutants results in increased abundance of [Acrolein co-treated with methacrylaldehyde co-treated with alpha-pinene co-treated with Ozone]] which results in decreased expression of ZC3H12A mRNA (PMID 32699268)
- [Air Pollutants results in increased abundance of [Acrolein co-treated with methacrylaldehyde co-treated with alpha-pinene co-treated with Ozone]] which results in decreased expression of ZC3H12C mRNA (PMID 32699268)
- [Air Pollutants results in increased abundance of Particulate Matter] which results in decreased expression of ZC3H12C mRNA (PMID 37586242)
- [Air Pollutants results in increased abundance of Particulate Matter] which results in decreased expression of ZC3H15 mRNA (PMID 37586242)
- [Air Pollutants results in increased abundance of Particulate Matter] which results in increased expression of ZC3H15 mRNA (PMID 34015297)
- [Air Pollutants results in increased abundance of Ozone] which affects the expression of ZC3H18 mRNA (PMID 35430440)
- [Air Pollutants results in increased abundance of Particulate Matter] which results in increased expression of ZC3H18 mRNA (PMID 37586242)
- [Air Pollutants results in increased abundance of Particulate Matter] which results in decreased expression of ZC3H18-DT mRNA (PMID 38200189)
- [Air Pollutants results in increased abundance of Ozone] which affects the expression of ZC3H4 mRNA (PMID 35430440)
- [Air Pollutants results in increased abundance of Particulate Matter] which results in increased expression of ZC3H6 mRNA (PMID 38156290)
- [Air Pollutants results in increased abundance of [Acrolein co-treated with methacrylaldehyde co-treated with alpha-pinene co-treated with Ozone]] which results in increased oxidation of ZC3H7A mRNA (PMID 32699268)
- [Air Pollutants results in increased abundance of Particulate Matter] which results in increased expression of ZC3H8 mRNA (PMID 38156290)
- [Air Pollutants results in increased abundance of Particulate Matter] which results in decreased expression of ZC3HAV1L mRNA (PMID 37586242)
- [Air Pollutants results in increased abundance of [Acrolein co-treated with methacrylaldehyde co-treated with alpha-pinene co-treated with Ozone]] which results in increased expression of ZC3HC1 mRNA (PMID 32699268)
- [Air Pollutants results in increased abundance of Particulate Matter] which results in decreased expression of ZC3HC1 mRNA (PMID 37586242)
- [Air Pollutants results in increased abundance of Ozone] which affects the expression of ZCCHC10 mRNA (PMID 35430440)
- [Air Pollutants results in increased abundance of Particulate Matter] which results in decreased expression of ZCCHC10 mRNA (PMID 37586242)
- [Air Pollutants results in increased abundance of Particulate Matter] which results in decreased expression of ZCCHC24 mRNA (PMID 37586242)
- [Air Pollutants results in increased abundance of [Acrolein co-treated with methacrylaldehyde co-treated with alpha-pinene co-treated with Ozone]] which results in decreased expression of ZCCHC7 mRNA (PMID 32699268)
- [Air Pollutants results in increased abundance of Ozone] which affects the expression of ZCCHC7 mRNA (PMID 35430440)
- [Air Pollutants results in increased abundance of Particulate Matter] which results in increased expression of ZCCHC7 mRNA (PMID 38156290)
- [Air Pollutants results in increased abundance of Particulate Matter] which results in decreased expression of ZCCHC8 mRNA (PMID 37586242)
- [Air Pollutants results in increased abundance of Particulate Matter] which results in decreased expression of ZCCHC9 mRNA (PMID 37586242)
- [Air Pollutants results in increased abundance of Particulate Matter] which results in increased expression of ZCWPW1 mRNA (PMID 38156290)
- [Air Pollutants results in increased abundance of [Acrolein co-treated with methacrylaldehyde co-treated with alpha-pinene co-treated with Ozone]] which results in increased oxidation of ZDBF2 mRNA (PMID 32699268)
- [Air Pollutants results in increased abundance of Particulate Matter] which results in decreased expression of ZDBF2 mRNA (PMID 37586242)
- [Air Pollutants results in increased abundance of Particulate Matter] which results in increased expression of ZDBF2 mRNA (PMID 38156290)
- [Air Pollutants results in increased abundance of Particulate Matter] which results in increased expression of ZDHHC1 mRNA (PMID 37586242)
- [Smoke results in increased abundance of Air Pollutants] which results in increased expression of ZDHHC1 mRNA (PMID 38245732)
- [Air Pollutants results in increased abundance of Particulate Matter] which results in increased expression of ZDHHC11 mRNA (PMID 38156290)
- [Air Pollutants results in increased abundance of Particulate Matter analog] which results in decreased expression of ZDHHC12 mRNA (PMID 38156290)
- [Air Pollutants results in increased abundance of Particulate Matter] which results in decreased expression of ZDHHC12 mRNA (PMID 38156290)
- [Air Pollutants results in increased abundance of Ozone] which affects the expression of ZDHHC18 mRNA (PMID 35430440)
- [Air Pollutants results in increased abundance of Particulate Matter] which results in decreased expression of ZDHHC2 mRNA (PMID 37586242)
- [Air Pollutants results in increased abundance of [Acrolein co-treated with methacrylaldehyde co-treated with alpha-pinene co-treated with Ozone]] which results in increased oxidation of ZDHHC20 mRNA (PMID 32699268)
- [Air Pollutants results in increased abundance of [Acrolein co-treated with methacrylaldehyde co-treated with alpha-pinene co-treated with Ozone]] which results in increased oxidation of ZDHHC5 mRNA (PMID 32699268)
- [Air Pollutants results in increased abundance of Ozone] which affects the expression of ZDHHC5 mRNA (PMID 35430440)
- [Air Pollutants results in increased abundance of Ozone] which affects the expression of ZDHHC6 mRNA (PMID 35430440)
- [Air Pollutants results in increased abundance of Ozone] which affects the expression of ZDHHC7 mRNA (PMID 35430440)
- [Air Pollutants results in increased abundance of [Acrolein co-treated with methacrylaldehyde co-treated with alpha-pinene co-treated with Ozone]] which results in decreased expression of and results in increased oxidation of ZEB1 mRNA (PMID 32699268)
- [Air Pollutants results in increased abundance of Particulate Matter] which results in decreased expression of ZEB1 mRNA (PMID 37586242)
- [Air Pollutants results in increased abundance of Particulate Matter] which results in decreased expression of ZEB1-AS1 mRNA (PMID 37586242)
- [Air Pollutants results in increased abundance of [Acrolein co-treated with methacrylaldehyde co-treated with alpha-pinene co-treated with Ozone]] which results in increased oxidation of ZEB2 mRNA (PMID 32699268)
- [Air Pollutants results in increased abundance of Particulate Matter] which results in increased expression of ZER1 mRNA (PMID 37586242)
- [Air Pollutants results in increased abundance of [Acrolein co-treated with methacrylaldehyde co-treated with alpha-pinene co-treated with Ozone]] which results in increased expression of ZFAND1 mRNA (PMID 32699268)
- [Air Pollutants results in increased abundance of Particulate Matter analog] which results in increased expression of ZFAND1 mRNA (PMID 38156290)
- [Air Pollutants results in increased abundance of Particulate Matter] which results in decreased expression of ZFAND1 mRNA (PMID 37586242)
- [Air Pollutants results in increased abundance of Particulate Matter] which results in increased expression of ZFAND1 mRNA (PMID 38156290)
- [Smoke results in increased abundance of Air Pollutants] which results in decreased expression of ZFAND1 mRNA (PMID 38245732)
- [Air Pollutants results in increased abundance of Ozone] which affects the expression of ZFAND2A mRNA (PMID 35430440)
- [Air Pollutants results in increased abundance of Particulate Matter analog] which results in increased expression of ZFAND2A mRNA (PMID 38156290)
- [Air Pollutants results in increased abundance of Particulate Matter] which results in increased expression of ZFAND2A mRNA (PMID 38156290)
- [Air Pollutants results in increased abundance of [Acrolein co-treated with methacrylaldehyde co-treated with alpha-pinene co-treated with Ozone]] which results in increased oxidation of ZFAND2B mRNA (PMID 32699268)
- [Air Pollutants results in increased abundance of Particulate Matter] which results in increased expression of ZFAND4 mRNA (PMID 38156290)
- [Air Pollutants results in increased abundance of [Acrolein co-treated with methacrylaldehyde co-treated with alpha-pinene co-treated with Ozone]] which results in decreased expression of ZFAND5 mRNA (PMID 32699268)
- [Air Pollutants results in increased abundance of Particulate Matter analog] which results in increased expression of ZFAS1 mRNA (PMID 38156290)
- [Air Pollutants results in increased abundance of Particulate Matter] which results in increased expression of ZFAS1 mRNA (PMID 38156290)
- [Smoke results in increased abundance of Air Pollutants] which results in decreased expression of ZFAS1 mRNA (PMID 38245732)
- [Air Pollutants results in increased abundance of [Acrolein co-treated with methacrylaldehyde co-treated with alpha-pinene co-treated with Ozone]] which affects the expression of ZFAT mRNA (PMID 32699268)
- [Air Pollutants results in increased abundance of [Acrolein co-treated with methacrylaldehyde co-treated with alpha-pinene co-treated with Ozone]] which results in increased oxidation of ZFC3H1 mRNA (PMID 32699268)
- [Air Pollutants results in increased abundance of Particulate Matter] which results in decreased expression of ZFHX4 mRNA (PMID 38156290)
- [Air Pollutants results in increased abundance of [Acrolein co-treated with methacrylaldehyde co-treated with alpha-pinene co-treated with Ozone]] which results in decreased expression of ZFP1 mRNA (PMID 32699268)
- [Air Pollutants results in increased abundance of Ozone] which affects the expression of ZFP14 mRNA (PMID 35430440)
- [Air Pollutants results in increased abundance of Particulate Matter] which results in decreased expression of ZFP14 mRNA (PMID 38156290)
- [[Coal results in increased abundance of Smoke] which results in increased abundance of Air Pollutants] which results in decreased expression of ZFP14 mRNA (PMID 26468118)
- [Air Pollutants results in increased abundance of Particulate Matter] which results in decreased expression of ZFP30 mRNA (PMID 37586242)
- [Air Pollutants results in increased abundance of Ozone] which affects the expression of ZFP36 mRNA (PMID 35430440)
- [Air Pollutants results in increased abundance of Particulate Matter] which results in increased expression of ZFP36 mRNA (PMID 37586242)
- [Air Pollutants results in increased abundance of Particulate Matter] which results in increased expression of ZFP36L1 mRNA (PMID 37586242)
- [Air Pollutants results in increased abundance of Particulate Matter analog] which results in decreased expression of ZFP36L2 mRNA (PMID 38156290)
- [Air Pollutants results in increased abundance of Particulate Matter] which results in decreased expression of ZFP36L2 mRNA (PMID 38156290)
- [Air Pollutants results in increased abundance of Particulate Matter] which results in increased expression of ZFP36L2 mRNA (PMID 37586242)
- [Air Pollutants results in increased abundance of Ozone] which affects the expression of ZFP41 mRNA (PMID 35430440)
- [Air Pollutants results in increased abundance of Particulate Matter] which results in increased expression of ZFP41 mRNA (PMID 38156290)
- [Air Pollutants results in increased abundance of Particulate Matter] which affects the methylation of ZFP57 gene (PMID 35835166)
- [Air Pollutants results in increased abundance of Ozone] which affects the expression of ZFP62 mRNA (PMID 35430440)
- [Air Pollutants results in increased abundance of Ozone] which affects the expression of ZFP64 mRNA (PMID 35430440)
- [Air Pollutants results in increased abundance of [Acrolein co-treated with methacrylaldehyde co-treated with alpha-pinene co-treated with Ozone]] which results in decreased expression of ZFP69 mRNA (PMID 32699268)
- [Air Pollutants results in increased abundance of Particulate Matter] which results in decreased expression of ZFP69 mRNA (PMID 37586242)
- [Air Pollutants results in increased abundance of Particulate Matter analog] which results in increased expression of ZFP69B mRNA (PMID 38156290)
- [Air Pollutants results in increased abundance of Particulate Matter] which results in increased expression of ZFP69B mRNA (PMID 38156290)
- [Air Pollutants results in increased abundance of Ozone] which affects the expression of ZFP90 mRNA (PMID 35430440)
